An enzyme

## Reaction
* uroporphyrinogen III = coproporphyrinogen III + 4 CO2

## Reactions in KEGG
* Uroporphyrinogen I <=> Coproporphyrinogen I + 4 CO2 (R04972)
* Uroporphyrinogen III <=> Coproporphyrinogen III + 4 CO2 (R03197)

## Substrates
* uroporphyrinogen III

## Products
* coproporphyrinogen III; CO2

## Pathways
* Porphyrin metabolism (map00860)
* Metabolic pathways (map01100)
* Biosynthesis of secondary metabolites (map01110)

The enzyme described above: uroporphyrinogen decarboxylase
EC 4.1.1.37
Class: Lyases > Carbon-carbon lyases > Carboxy-lyases
Systematic name: uroporphyrinogen-III carboxy-lyase (coproporphyrinogen-III-forming)
Also called: uroporphyrinogen III decarboxylase; porphyrinogen carboxy-lyase; porphyrinogen decarboxylase; uroporphyrinogen-III carboxy-lyase

## Comment
* Acts on a number of porphyrinogens.

## Orthologs
* uroporphyrinogen decarboxylase (hemE, UROD, K01599): human UROD; budding yeast HEM12; Arabidopsis HEME2, HEME1; E. coli hemE

## History
* EC 4.1.1.37 created 1965

## References
* MAUZERALL D and GRANICK S. Porphyrin biosynthesis in erythrocytes. III. Uroporphyrinogen and its decarboxylase. J Biol Chem 232:1141-62 (1958) PMID:13549492
* Tomio JM et al. Porphyrin biosynthesis. VII. Porphyrinogen carboxy-lyase from avian erythrocytes. Purification and properties. Biochim Biophys Acta 198:353-63 (1970) PMID:4984554
